PAM (Homo sapiens): relations recorded in HumanCyc
Pathway Commons derived these pairs by rule from the database's reactions. Any PMIDs belong to those reactions, and may not test the pair.

PAM catalyses a step that follows the step catalysed by GLRX [PMID 2394726]; GSTO1 [PMID 10783391]; SLC23A1; SLC23A2.
PAM catalyses a step that precedes the step catalysed by AGXT [PMID 6783036]; AGXT2 [PMID 20018850]; CLYBL [PMID 24334609].
PAM controls consumption of L-ascorbate; peptidylamidoglycolate.
PAM controls production of glyoxylate; monodehydro-L-ascorbic acid; peptidyl amide; peptidylamidoglycolate.